ent-viridiflorol, cryophilain biosynthetic gene cluster from Crossiella  cryophila DSM 44230 (MIBiG BGC0003073)

Organism: Crossiella  cryophila DSM 44230 (NCBI taxon 43355)
Biosynthetic class: terpene, Sesquiterpene (precursor FPP; synthases cryA, WP_185005406)
Locus: JACHMH010000001.1, positions 6697505-6700100. Evidence linking the locus to the compound: Heterologous expression [doi:10.1016/j.bioorg.2024.107308]; Enzymatic assays [doi:10.1016/j.bioorg.2024.107308]
Annotation: completeness complete, quality high, entry pending.

Compounds
- ent-viridiflorol: C15H26O, 222.1983 Da; class Sesquiterpenoid; SMILES C[C@H]1CC[C@]2([H])[C@@]1([H])[C@H](C3(C)C)[C@H]3CC[C@]2(O)C; structure evidence: NMR [url:https://doi.org/10.1016/j.bioorg.2024.107308]
- cryophilain: C15H26O2, 238.1932 Da; class Sesquiterpenoid; SMILES C[C@H]1CC[C@]2(O)[C@@]1([H])[C@H](C3(C)C)[C@H]3CC[C@]2(O)C; structure evidence: NMR [url:https://doi.org/10.1016/j.bioorg.2024.107308]

Genes, in cluster order
- cryB (HNR67_005804, MBB4679686.1): cytochrome P450. predicted role: biosynthetic, additional; domains p450
- cryA (HNR67_005805, MBB4679687.1): terpene cyclase. predicted role: biosynthetic; domains Terpene_synth_C

References: doi:10.1016/j.bioorg.2024.107308, url:https://doi.org/10.1016/j.bioorg.2024.107308